Organism: Homo sapiens
Source: DisGeNet, disease

Members (96):
- AKT1, AKT2, APC, ARAF, ATM, AURKA, AXIN1, AXIN2, BAX, BRAF, CAMK2B, CAMKK2, CAMKV, CDC42BPB, CDK12, CDK8, CTNNB1, CUX1, DAPK3, DCC, DCLK3, DLC1, EEF2K, EGFR, EP300, EPHA7, ERBB2, ERBB4, FBXW7, FGFR3, FLCN, GRK2, HRAS, KIT, KRAS, MAP2K1, MAP2K4, MAP2K7, MAP3K15, MAPK9, MARK4, MATK, MCC, MDM2, MET, MLH1, MLH3, MSH2, MSH6, MUTYH
- NEK11, NEK4, NRAS, NRK, NTRK1, PAK3, PAK5, PDGFRL, PHKG1, PIK3CA, PIK3R1, PIM1, PKN1, PMS1, PMS2, POLE, PRKCA, PRKCB, PRKCH, PRKCQ, PRKCZ, PRKDC, PRKG2, PTEN, PTK7, RAD21, RET, RIPK1, RNF43, ROR1, ROR2, ROS1, RPS6KA2, SMAD4, STK40, TAF1, TBCK, TBK1, TBL1XR1, TNNI3K, TP53, TRRAP, TTN, TYK2, UBR5, ZNRF3

Category: Adenocarcinoma of large intestine